EC 2.7.11.1: non-specific serine/threonine protein kinase (part 1 of 2)

Reaction catalysed:
- L-seryl-[protein] + ATP = O-phospho-L-seryl-[protein] + ADP + H(+)
- L-threonyl-[protein] + ATP = O-phospho-L-threonyl-[protein] + ADP + H(+)
Other names: protein phosphokinase; protein serine kinase; protein-serine kinase; protein serine-threonine kinase; serine/threonine protein kinase; serine(threonine) protein kinase; serine kinase; serine protein kinase; serine-specific protein kinase; threonine-specific protein kinase
Comments:
- This is a heterogeneous group of serine/threonine protein kinases that do not have an activating compound and are either non-specific or their specificity has not been analyzed to date.
- Formerly EC 2.7.1.37 and EC 2.7.1.70.
Class: Transferases (EC 2.-.-.-) > Transferring phosphorus-containing groups (EC 2.7.-.-) > Protein-serine/threonine kinases (EC 2.7.11.-)
Rhea reactions: L-seryl-[protein] + ATP = O-phospho-L-seryl-[protein] + ADP + H(+) (RHEA:17989); L-threonyl-[protein] + ATP = O-phospho-L-threonyl-[protein] + ADP + H(+) (RHEA:46608)
Cofactors recorded on its proteins: Mg(2+) (530), Mn(2+) (130), Zn(2+) (28), Fe(2+) (22), FMN (6), K(+) (5), Co(2+) (3), a divalent metal cation (2), pyrroloquinoline quinone (1), Ca(2+) (1)
Pathways recorded on its proteins:
- Carbohydrate degradation; glycolysis; pyruvate from D-glyceraldehyde 3-phosphate (16)
- Phospholipid metabolism; phosphatidylinositol phosphate biosynthesis (10)
- Protein modification; protein ubiquitination (4)
- Protein modification (1)

Swiss-Prot proteins (2682 in 373 organisms):
- AKT8 murine leukemia virus: V-AKT (P31748)
- Acanthamoeba polyphaga mimivirus (APMV): MIMI_L205 (Q5UQ24), MIMI_L232 (Q5UQC1), MIMI_L268 (Q5UPU3), MIMI_L670 (Q5UNT4), MIMI_L673 (Q5UNT1), MIMI_R301 (Q5UPZ2), MIMI_R400 (Q5UQJ6), MIMI_R436 (Q7T6Y1), MIMI_R517 (Q5UQ78), MIMI_R679 (Q5UNT7), MIMI_R818 (Q5UQG7), MIMI_R826 (Q7T6X2), MIMI_R831 (Q7T6Y2)
- Acaryochloris marina (strain MBIC 11017): kaiC (Q6L8L1)
- African swine fever virus (isolate Pig/Kenya/KEN-50/1950) (ASFV): Ken-133 (P0C8F4)
- African swine fever virus (isolate Tick/Malawi/Lil 20-1/1983) (ASFV): Mal-129 (P34206)
- African swine fever virus (isolate Tick/South Africa/Pretoriuskop Pr4/1996) (ASFV): Pret-133 (P0C8F2)
- African swine fever virus (isolate Warthog/Namibia/Wart80/1980) (ASFV): War-131 (P0C8F3)
- African swine fever virus (strain Badajoz 1971 Vero-adapted) (Ba71V) (ASFV): Ba71V-121 (P42493)
- Ailuropoda melanoleuca (Giant panda): DCLK2 (D2I3C6), MASTL (D2HXI8)
- Anoxybacillus flavithermus (strain DSM 21510 / WK1): spoIIAB (B7GKG6)
- Aotus nancymaae (Ma's night monkey): STK4 (A4K2W5)
- Aplysia californica (California sea hare): P21901
- Apteryx australis (Southern brown kiwi): MOS (P87347)
- Arabidopsis thaliana (Mouse-ear cress): ABC1K1 (Q8RWG1), ABC1K3 (Q9MA15), ABC1K7 (B9DGY1), ABC1K8 (Q93Y08), CCR1 (Q9S7D9), CCR2 (O80963), CCR3 (Q9LY50), CCR4 (Q9FIJ6), ACR4 (Q9LX29), AGC1-5 (Q9LTW5), AGC1-7 (Q1PFB9), ALE2 (Q8RWW0), ANX1 (Q9SR05), ANX2 (Q3E8W4), ATM (Q9M3G7), ATR (Q9FKS4), AUR1 (Q9M077), AUR2 (Q683C9), AUR3 (O64629), B120 (O81906), BAK1 (Q94F62), BAM1 (O49545), BAM2 (Q9M2Z1), BAM3 (O65440), BHP (Q93Z30), BIK1 (O48814), BLUS1 (O23304), BRI1 (O22476), BRL1 (Q9ZWC8), BRL2 (Q9ZPS9), BRL3 (Q9LJF3), BSK11 (F4I7Y4), BSK1 (Q944A7), BSK2 (Q9LS26), BSK3 (Q8W4L3), BSK4 (F4HU55), BSK5 (Q9FIL1), BSK6 (Q9M324), BSK7 (F4I3M3), BSK8 (Q9FHD7), BUB1 (F4IVI0), CARK10 (Q9SX57), CARK11 (F4HWU0), CRK1 (O80673), CRK2 (Q9LJL9), CRK3 (Q9ZUZ2), CRK4 (Q9FIM9), CRK5 (Q9SCS2), CRK6 (Q9SG12), CRK7 (Q9LET1), CRK8 (Q9FX86), CARK1 (Q9LUT0), CARK2 (Q9M1Q2), CARK3 (O80719), CAMRLK (Q9FK63), CBC1 (Q9SSA4), CBC2 (Q9FGB1), At1g28390 (Q9SGN7), At3g51990 (Q9SV05), CDG1 (Q9LSE1), CPK1 (Q06850), CPK2 (Q38870), CPK3 (Q42479), CPK4 (Q38869), CPK5 (Q38871), CPK6 (Q38872), CPK7 (Q38873), CPK8 (Q42438), CPK9 (Q38868), CPK10 (Q9M9V8), CPK11 (Q39016), CPK12 (Q42396), CPK13 (Q8W4I7), CPK14 (P93759), CPK15 (O49717), CPK16 (Q7XJR9), CPK17 (Q9FMP5), CPK18 (Q1PE17), CPK19 (Q1PFH8), CPK20 (Q9ZV15), CPK21 (Q9ZSA2), CPK22 (Q9ZSA3), CPK23 (Q9M101), CPK24 (Q9SIQ7), CPK25 (Q9SJ61), CPK26 (Q9SZM3), CPK27 (Q9ZSA4), CPK28 (Q9FKW4), CPK29 (Q8RWL2), CPK30 (Q9SSF8), CPK31 (Q9S9V0), CPK32 (Q6NLQ6), CPK33 (Q9C6P3), CPK34 (Q3E9C0), CES101 (Q9LW83), CERK1 (A8R7E6), CIK1 (Q93ZS4), CIK2 (Q0WVM4), CIK3 (Q8VYT3), CIK4 (C0LGU5), CIK5 (Q9LFS4), CIK6 (Q8RY65), CIPK1 (Q8RWC9), CIPK2 (Q9LYQ8), CIPK3 (Q2V452), CIPK4 (Q9SUL7), CIPK5 (Q9LEU7), CIPK6 (O65554), CIPK7 (Q9XIW0), CIPK8 (Q9STV4), CIPK9 (Q9MAM1), CIPK10 (Q9C562), CIPK11 (O22932), CIPK12 (Q9SN43), CIPK13 (O22971), CIPK14 (Q9LZW4), CIPK15 (P92937), CIPK16 (Q9SEZ7), CIPK17 (Q94C40), CIPK18 (Q9LP51), CIPK19 (Q9FJ55), CIPK20 (Q9FJ54), CIPK21 (Q94CG0), CIPK22 (O80902), CIPK23 (Q93VD3), CIPK24 (Q9LDI3), CIPK25 (Q8W1D5), CIPK26 (Q84VQ3), CKL10 (Q9LW62), CKL11 (Q39050), CKL12 (Q8VYK9), CKL13 (Q5XF24), CKL1 (P42158), CKL2 (Q9CAI5), CKL3 (Q93Z18), CKL4 (Q8LPI7), CKL5 (Q9ZUP4), CKL6 (Q8LPJ1), CKL7 (Q9FFH8), CKL8 (Q9LSX4), CKL9 (Q9ZWB3), CLV1 (Q9SYQ8), CRCK1 (Q9FIL7), CRCK2 (Q8VZJ9), CRCK3 (Q9ASQ5), CRK1 (Q9LMB9), CRK34 (Q9LDQ3), CRK36 (Q9XEC6), CRK43 (Q9CAC3), CRK44 (O23082), CRK45 (Q8GY82), CRK46 (Q9M0G5), CRLK1 (Q9FIU5), CRLK2 (Q9LFV3), CRPK1 (Q93YN1), CKA1 (Q08467), CKA2 (Q08466), CKA3 (O64817), CKA4 (O64816), CST (P27450), CTR1 (Q05609), D6PKL1 (Q9SUA3), D6PKL2 (Q39183), D6PKL3 (Q05999), D6PK (Q9FG74), EDR1 (Q9FPR3), EFR (C0LGT6), EMS1 (Q9LYN8), ERECTA (Q42371), ERL1 (C0LGW6), ERL2 (Q6XAT2), FEI1 (C0LGF4), FEI2 (C0LGL9), FER (Q9SCZ4), FLS2 (Q9FL28), GCN2 (Q9LX30), GHR1 (C0LGQ9), GRIK1 (Q93V58), GRIK2 (Q5HZ38), GSO1 (C0LGQ5), GSO2 (Q9FIZ3), HASPIN (O80528), HPCA1 (Q8GZ99), HSL1 (Q9SGP2), HSL2 (C0LGX3), HT1 (Q2MHE4), IKU2 (Q9LJM4), ILK1 (F4IS56), IMK3 (C0LGP9), IRE1A (Q9C5S2), IRE1B (Q93VJ2), IRE3 (F4HYG2), IRE4 (F4HPN2), IREH1 (F4J6F6), IRE (Q9LE81), IRK (Q9LY03), KEG (Q9FY48), KIN10 (Q38997), KIN11 (P92958), KIN12 (Q9FLZ3), KIPK1 (Q9LFA2), KIPK2 (Q9SJM3), KOC1 (Q8RWX4), ATPK1 (P42818), ATPK2 (Q39030), ASK10 (Q39019), ASK1 (P43288), ASK2 (O23145), ASK3 (P43289), ASK4 (Q9FVS6), ASK5 (Q8VZD5), ASK6 (Q39010), ASK7 (Q39011), ASK8 (Q96287), ASK9 (Q39012), LECRK110 (Q3E884), LECRK111 (Q9FJI4), LECRK11 (Q9M3E5), LECRK12 (Q7FK82), LECRK13 (Q9M3D8), LECRK14 (Q9M3D7), LECRK15 (Q9M1G4), LECRK16 (Q9M1G3), LECRK17 (Q9LSS0), LECRK18 (Q9LSR9), LECRK19 (Q9LSR8), LECRK21 (Q9FIF1), LECRK22 (Q9FIF0), LECRK41 (O80939), LECRK42 (Q9M345), LECRK43 (O81292), LECRK44 (O81291), LECRK51 (O04534), LECRK52 (O04533), LECRK53 (O22834), LECRK54 (O22833), LECRK55 (Q96285), LECRK56 (Q9LEA3), LECRK57 (Q9ZR79), LECRK58 (Q9M1Z9), LECRK59 (Q9SZD5), LECRK61 (Q9SR87), LECRK62 (Q9M021), LECRK63 (Q9M020), LECRK64 (Q66GN2), LECRK71 (Q9S9U1), LECRK72 (O49445), LECRK81 (Q9LFH9), LECRK82 (Q9LYX1), LECRK91 (Q9LXA5), LECRK92 (Q9LSL5), LECRKS1 (Q9M9E0), LECRKS2 (O48837), LECRKS3 (Q9STF0), LECRKS4 (Q9M2S4), LECRKS5 (Q9FG33), LECRKS6 (Q9FHX3), LECRKS7 (Q9FHG4), LRK10L-1.1 (Q9C6K9), LRK10L-1.2 (P0C5E2), LRK10L-1.3 (Q8VYG0), LRK10L-1.4 (F4HQ17), LRK10L-1.5 (F4I3V3), LRK10L-2.1 (Q9FF31), LRK10L-2.2 (F4KA50), LRK10L-2.3 (F4KA51), LRK10L-2.4 (F4HQ22), LRK10L-2.5 (F4HQ20), LRK10L-2.6 (D7SFH9), LRK10L-2.7 (F4HQ23), LRK10L-2.8 (Q3ECH2), LYK4 (O64825), M3KE1 (Q9LJD8), MAP3KE2 (Q9SFB6), MDIS1 (C0LGU7), MDIS2 (C0LGQ4), MEE39 (C0LGP2), MIK1 (Q9M0G7), MIK2 (Q8VZG8), NCRK (Q8VYY5), NEK1 (Q9SLI2), NEK2 (Q9CAU7), NEK3 (Q8RX66), NEK4 (Q8RXT4), NEK5 (Q0WPH8), OXI1 (Q9LSF1), At2g40860/At2g40870 (Q940A2), PAM74 (C0LGW2), PBL10 (P46573), PBL11 (P43293), PBL12 (O64842), PBL13 (F4JZW1), PBL15 (Q9SY91), PBL16 (Q9FM85), PBL17 (Q8H1E3), PBL18 (Q5XF79), PBL19 (Q9LTC0), PBL1 (Q8H186), PBL20 (F4JPX3), PBL21 (Q9LDZ5), PBL22 (Q9SFX0), PBL23 (F4JEQ2), PBL24 (Q1PE89), PBL25 (Q9LRY1), PBL26 (Q9SFT7), PBL27 (Q1PDV6), PBL28 (Q84M95), PBL2 (O49839), PBL34 (Q9LFP7), PBL35 (Q9SRH7), PBL36 (F4J0D2), PBL3 (O49840), PBL4 (Q5PP29), PBL5 (Q9LQQ8), PBL6 (Q9SIB6), PBL7 (Q0WRY5), PBL8 (Q8GXZ3), PBL9 (Q06548), PBS1 (Q9FE20), PCRK1 (Q9SF86), PCRK2 (Q9LZF8), PDPK1 (Q9XF67), PDPK2 (Q4V3C8), PERK10 (Q9C660), PERK11 (Q9SGY7), PERK12 (Q9ZUE0), PERK13 (Q9CAL8), PERK14 (O65530), PERK15 (Q9C821), PEPR1 (Q9SSL9), PEPR2 (Q9FZ59), PERK1 (Q9LV48), PERK2 (Q9LK03), PERK3 (Q1PEM5), PERK4 (Q9ZNQ8), PERK5 (Q8GX23), PERK6 (Q9LS95), PERK7 (Q9XI96), PERK8 (Q9FFW5), PERK9 (Q9SX31), PHOT1 (O48963), PHOT2 (P93025), PID2 (Q64FQ2), PID (O64682), PIX13 (Q9SII6), PPCK1 (Q9SPK4), PPCK2 (Q93VK0), PR5K (Q9FF29), PRK1 (C0LGU0), PRK2 (Q84JQ4), PRK3 (Q9M1L7), PRK4 (Q9LJY0), PRK5 (Q9LPT1), PSKR1 (Q9ZVR7), PSKR2 (Q9FN37), PSY1R (Q9C7S5), PXL1 (Q9FRS6), RAF20 (Q9SAJ2), RAF24 (O64768), RBK1 (Q8H1D6), RBK2 (Q8RXC8), RGI1 (Q9LHP4), RGI2 (C0LGV1), RGI3 (C0LGR3), RGI4 (F4K6B8), RGI5 (C0LGF5), RHS3 (F4I4F2), RIPK (Q9ZUF4), RKF1 (Q9FXF2), RKF3 (P93050), RKS1 (Q9ZT07), At5g59670 (Q9FN94), RLK1 (Q39202), RLK5 (P47735), At3g21340 (Q9LIG2), RLK7 (F4I2N7), RPK1 (Q9ZRF9), RPK2 (Q9S7I6), RUK (F4JY37), SOBIR1 (Q9SKB2), SD113 (Q9LPZ9), SD11 (O81833), SD16 (Q9S972), SD17 (Q39086), SD18 (O81905), SD22 (Q39203), SD25 (Q8RWZ5), SD31 (P93756), SERK1 (Q94AG2), SERK2 (Q9XIC7), SERK4 (Q9SKG5), SERK5 (Q8LPS5), SIK1 (O24527), SIS8 (Q9C9U5), SKM1 (O82318), SRK2A (P43291), SRK2B (Q9C958), SRK2C (Q9M9E9), SRK2D (Q39192), SRK2E (Q940H6), SRK2F (Q9SMQ4), SRK2G (P43292), SRK2H (Q9FFP9), SRK2I (Q39193), SRK2J (O64812), SRK (P0DH86), STN8 (Q9LZV4), At5g23170 (Q9FMY3), STN7 (Q9S713), STY13 (Q9ZQ31), STY17 (Q8RWL6), STY46 (F4JTP5), STY8 (O22558), SZE1 (Q8L617), TDR (Q9FII5), TIO (Q2QAV0), TMK1 (P43298), TMK2 (Q9FYK0), TMK3 (Q9SIT1), TMK4 (Q9LK43), TOR (Q9FR53), TOUSLED (Q39238), UCNL (Q9LT38), UNC (Q9SYB9), VIK (Q9XI87), VPS15 (Q9M0E5), WAG1 (Q9C8M5), WAG2 (Q9LUL2), WNK10 (Q8RXE5), WNK11 (Q6ICW6), WNK1 (Q9CAV6), WNK2 (Q8S8Y9), WNK3 (Q9STK6), WNK4 (Q9LVL5), WNK5 (Q9SCU5), WNK6 (Q8S8Y8), WNK7 (Q8LST2), WNK8 (Q944Q0), WNK9 (Q2V338), At1g11050 (O04086), At1g11280 (Q9SXB3), At1g12460 (C0LGE4), At1g11300 (Q9SXB4), At1g11330 (Q9SXB8), At1g11303 (Q9SXB5), At1g61360 (O64784), At1g61370 (O64783), At1g11410 (Q9LPZ3), At1g61420 (O64778), At1g14390 (Q9M9S4), At1g61440 (O64776), At1g61460 (O64774), At1g61480 (O64771), At1g61500 (Q9SYA0), At1g01540 (Q3EDL4), At1g61550 (Q9SY95), At1g33260 (P0DKI6), At1g34300 (Q9XID3), At1g54610 (Q9ZVM9), At1g49730 (Q9FX99), At1g51860 (C0LGG4), At1g53420 (C0LGG7), At1g56130 (C0LGH2), At1g05700 (C0LGD6), At1g35710 (Q9LP24), At1g61400 (O64780), At1g63430 (C0LGH8), At1g61390 (O64781), At1g61430 (O64777), At1g61490 (O64770), At1g61610 (Q9SY89), At1g67520 (O64793), At1g67720 (C0LGI2), At1g68400 (Q9M9C5), At1g06840 (C0LGD7), At1g69990 (C0LGI5), At1g17230 (Q9SHI2), At1g72540 (Q9CAH1), At1g74360 (C0LGJ1), At1g07550 (C0LGD8), At1g07560 (C0LGD9), At1g07650 (C0LGE0), At1g78530 (Q9SYM9), At1g80640 (Q0V7T5), At1g80870 (Q9SAH3), RFK1 (Q9ASQ6), At2g14440 (Q9ZQQ7), At2g16250 (C0LGK4), At2g24130 (Q9ZUI0), At2g24230 (C0LGK9), At2g02780 (C0LGJ9), At2g28960 (C0LGL4), At2g42960 (Q9SJG2), At2g33170 (O49318), At2g30940 (Q3EBR4), At2g14510 (Q9ZQR3), At2g45590 (O64639), At2g28990 (O81069), At2g19130 (O64477), At2g19210 (O65924), At2g19230 (O64556), LRR-RLK (C0LGN2), At3g17420 (Q9LRP3), At3g53590 (Q9LFG1), At3g46340 (Q9SNA3), At3g47110 (Q9SD62), At3g47570 (C0LGP4), At4g10390 (Q9SV83), At4g11900 (Q9T058), At4g03230 (Q9ZR08), At4g20450 (C0LGQ7), At4g29180 (C0LGR6), At4g31250 (C0LGR9), At4g34500 (Q6NKZ9), At4g36180 (C0LGS2), At4g37250 (C0LGS3), At4g25390 (Q9STJ8), At4g27290 (O81832), At5g20050 (Q94C25), At5g10290 (C0LGT1), At5g16900 (C0LGT5), At1g51810 (Q9FZB8), At1g51820 (C0LGG3), At5g18500 (Q8LEB6), At1g51880 (Q9FZB1), At1g51890 (C0LGG6), At5g24080 (Q9FLV4), At1g53430 (C0LGG8), At1g53440 (C0LGG9), At5g63710 (Q8W4S5), At5g37450 (C0LGU1), At5g48740 (C0LGV0), At5g65240 (C0LGX1), At5g35370 (O65238), At2g04300 (Q9SI06), At5g57670 (Q5XF57), At5g59680 (Q9FN93), At1g56140 (C0LGH3), At5g63930 (Q9LVP0), At5g49770 (Q9LT96), ZAR1 (Q9ZU46), ZRK1 (Q9SVY5), ZRK3 (Q8VZF4), ZRK4 (A0A178VE74), ZRK7 (F4J3H7)
- Archaeoglobus fulgidus (strain ATCC 49558 / DSM 4304 / JCM 9628 / NBRC 100126 / VC-16): AF_0665 (O29592), rio1 (O28471), rio2 (O30245)
- Aspergillus clavatus (strain ATCC 1007 / CBS 513.65 / DSM 816 / NCTC 3887 / NRRL 1 / QM 1276 / 107): atg1 (A1CHL6), bud32 (A1CLD2)
- Aspergillus fischeri (strain ATCC 1020 / DSM 3700 / CBS 544.65 / FGSC A1164 / JCM 1740 / NRRL 181 / WB 181) (Neosartorya fischeri): atg1 (A1CX69)
- Aspergillus fumigatus (strain ATCC MYA-4609 / CBS 101355 / FGSC A1100 / Af293) (Neosartorya fumigata): atg1 (Q4WPF2), tel1 (Q4WVM7), bud32 (Q4WYU4), AFUA_5G14870 (Q4WW94), ireA (Q4WKP8), ste20 (Q4WHP3), ypkA (Q4X1A8)
- Aspergillus fumigatus (strain CBS 144.89 / FGSC A1163 / CEA10) (Neosartorya fumigata): AFUB_078980 (B0Y8Y4)
- Aspergillus nidulans (strain FGSC A4 / ATCC 38163 / CBS 112.46 / NRRL 194 / M139) (Emericella nidulans): atg1 (Q5BCU8), tel1 (Q5BHE2), bud32 (Q5BAB7), cbk1 (P0C1B1), nimA (P11837), sepH (Q5B4Z3), ste20 (Q5BBL3)
- Aspergillus niger (strain ATCC MYA-4892 / CBS 513.88 / FGSC A1513): atg1 (A2QIL5), sepH (A2QHV0)
- Aspergillus oryzae (strain ATCC 42149 / RIB 40) (Yellow koji mold): atg1 (Q2UGZ7), tel1 (Q2U639), bud32 (Q2U3T8), ste20 (Q2ULU3)
- Aspergillus terreus (strain NIH 2624 / FGSC A1156): atg1 (Q0CLX3), sepH (Q0CL79)
- Atheris nitschei (Great lakes bush viper): MOS (Q8QHF0)
- Atheris squamigera (Variable bush viper): MOS (Q8AX02)
- Autographa californica nuclear polyhedrosis virus (AcMNPV): PK1 (P41415), PK2 (P41676)
- Avian retrovirus IC10: V-RMIL (P10533)
- Avian retrovirus MH2: V-MIL (P00531)
- Avian rous-associated virus type 1: V-RMIL (P27966)
- Bacillus anthracis: prkC (Q81WH6), rsbW (Q9K5J7), spoIIAB (Q81MF4)
- Bacillus anthracis (strain A0248): rsbW (C3P2P9), spoIIAB (C3P7L0)
- Bacillus anthracis (strain CDC 684 / NRRL 3495): rsbW (C3LD19), spoIIAB (C3LIU0)
- Bacillus cereus (strain 03BB102): rsbW (C1EZZ5), spoIIAB (C1EQU8)
- Bacillus cereus (strain AH187): rsbW (B7HYQ6), spoIIAB (B7HN53)
- Bacillus cereus (strain AH820): rsbW (B7JCS0), spoIIAB (B7JLS6)
- Bacillus cereus (strain ATCC 10987 / NRS 248): rsbW (Q73CI0), spoIIAB (Q731M3)
- Bacillus cereus (strain ATCC 14579 / DSM 31 / CCUG 7414 / JCM 2152 / NBRC 15305 / NCIMB 9373 / NCTC 2599 / NRRL B-3711): rsbW (Q81H23), spoIIAB (Q819B3)
- Bacillus cereus (strain B4264): rsbW (B7HFX0), spoIIAB (B7H965)
- Bacillus cereus (strain G9842): rsbW (B7IK73), spoIIAB (B7IWI6)
- Bacillus cereus (strain Q1): rsbW (B9ISD5), spoIIAB (B9IWT7)
- Bacillus cereus (strain ZK / E33L): rsbW (Q63F14), spoIIAB (Q635K7)
- Bacillus cytotoxicus (strain DSM 22905 / CIP 110041 / 391-98 / NVH 391-98): spoIIAB (A7GS97)
- Bacillus licheniformis: rsbW (O50231), spoIIAB (P26778)
- Bacillus licheniformis (strain ATCC 14580 / DSM 13 / JCM 2505 / CCUG 7422 / NBRC 12200 / NCIMB 9375 / NCTC 10341 / NRRL NRS-1264 / Gibson 46): rsbW (Q65N49), spoIIAB (Q65HU3)
- Bacillus mycoides (strain KBAB4) (Bacillus weihenstephanensis): rsbW (A9VHG0), spoIIAB (A9VFH8)
- Bacillus pumilus (strain SAFR-032): rsbW (A8FA73), spoIIAB (A8FET0)
- Bacillus subtilis (strain 168): yabT (P37562), prkC (O34507), rsbT (P42411), rsbW (P17904), spoIIAB (P10728), ybdM (O31435), yrzF (O32057)
- Bacillus thuringiensis (strain Al Hakam): rsbW (A0RAL4), spoIIAB (A0RI78)
- Bacillus thuringiensis subsp. konkukian (strain 97-27): rsbW (Q6HMH0), spoIIAB (Q6HE93)
- Bacillus velezensis (strain DSM 23117 / BGSC 10A6 / LMG 26770 / FZB42) (Bacillus amyloliquefaciens subsp. plantarum): rsbW (A7Z1M9), spoIIAB (A7Z692)
- Badhamia polycephala (Many-headed slime mold) (Physarum polycephalum): P80197, Q45FA5
- Beauveria bassiana (strain ARSEF 2860) (White muscardine disease fungus) (Tritirachium shiotae): ATG1 (J4W0G2)
- Bifidobacterium longum (strain NCC 2705): pknA2 (Q8G4G1), pknB (Q8G6P9)
- Bordetella bronchiseptica (strain ATCC BAA-588 / NCTC 13252 / RB50) (Alcaligenes bronchisepticus): btrW (Q7WLV0)
- Bos taurus (Bovine): AAK1 (F1MH24), TNK2 (Q17R13), AKT1 (Q01314), AURKA (Q2TA06), AURKB (Q7YRC6), BCKDK (Q2KJG8), CDK5 (Q02399), CSNK2A1 (P68399), CSNK2A2 (P20427), EIF2AK3 (A5D791), MASTL (E1BFR5), HASPIN (Q2KIP2), IKBKB (Q95KV0), IRAK1 (Q2LGB3), IRAK4 (Q1RMT8), CSNK1A1 (P67827), CSNK1B (P35507), CSNK1D (P35508), CSNK1G1 (A7E3X2), CSNK1G3 (P35509), PSKH1 (Q0V7M1), RPS6KB1 (Q6TJY3), LIMK2 (Q32L23), MAPKAPK3 (Q3SYZ2), MKNK1 (Q58D94), NME7 (Q5E9Y9), NME1 (P52175), PAK1 (Q08E52), PGK1 (Q3T0P6), PIM1 (Q9N0P9), PIK3CA (P32871), PRP4K (Q08DZ2), RAF1 (A7E3S4), RIOK3 (Q1RMT7), RIPK2 (Q3SZJ2), SGK1 (A7MB74), STK10 (E1BK52), STK25 (Q3SWY6), STK33 (Q0VD22), STK38 (A2VDV2), STK40 (Q17QV9), STK4 (Q5E9L6), TSSK1B (Q3SZW1), VRK1 (Q32PI1)
- Botrytis cinerea (Noble rot fungus) (Botryotinia fuckeliana): atg1 (Q6H9I1)
- Botrytis cinerea (strain B05.10) (Noble rot fungus) (Botryotinia fuckeliana): atg1 (A6RYB8)
- Bovine herpesvirus 1.2 (strain ST) (BoHV-1) (Infectious bovine rhinotracheitis virus): Q08097
- Brassica napus (Rape): O04160, M3KE1 (A0A078CGE6)
- Brassica oleracea var. viridis (Flowering kale) (Brassica oleracea var. acephala): SRK6 (Q09092)
- Caenorhabditis briggsae: air-2 (Q61XD3), chk-1 (Q61RA2), cst-1 (A8XJW8), kin-29 (A8WRV1), lin-45 (Q61UC4), par-1 (A8WYE4), par-4 (A8X0C4), wee-1.3 (Q626B1), let-502 (A8WVU9), sax-1 (A8XJL7), sgk-1 (A8XNJ6), smg-1 (Q61CW2), spk-1 (Q61IS6), vrk-1 (A8WU31), zyg-1 (Q621J7)
- Caenorhabditis elegans: aak-1 (P45894), aak-2 (Q95ZQ4), air-2 (O01427), akt-1 (Q17941), akt-2 (Q9XTG7), ark-1 (G5EBZ8), atm-1 (Q9N3Q4), atl-1 (Q22258), bub-1 (Q21776), cdk-5 (G5ECH7), chk-1 (Q9N3Z3), chk-2 (Q9U1Y5), kin-3 (P18334), cst-1 (Q9NB31), dapk-1 (O44997), zyg-8 (Q95QC4), dyf-5 (B3WFY8), pek-1 (Q19192), gcn-2 (D0Z5N4), famk-1 (Q9XTW2), flr-4 (Q9NLA1), gck-1 (H2L099), gck-3 (G5EEN4), hpk-1 (Q8MQ70), ikke-1 (P32742), ire-1 (Q09499), kin-19 (P42168), csnk-1 (Q8WQ99), kin-20 (Q20471), kin-29 (Q21017), lin-45 (Q07292), rskn-1 (Q21734), rskn-2 (Q18846), rsks-1 (Q9NAH6), ksr-1 (G5EFD2), lrk-1 (Q9TZM3), mak-1 (Q21360), mak-2 (Q965G5), max-2 (G5EGQ3), pig-1 (U4PR86), mig-15 (Q23356), mnk-1 (Q8I113), mrck-1 (O01583), nekl-2 (O01775), nekl-4 (P84199), par-1 (Q9TW45), par-4 (Q9GN62), pdk-1 (Q9Y1J3), pik-1 (G5ECP4), pink-1 (Q09298), pak-1 (Q17850), pak-2 (G5EFU0), wee-1.1 (Q20085), wee-1.3 (O18209), prk-2 (Q20443), riok-1 (O44959), riok-2 (Q95Q34), riok-3 (P34649), let-502 (P92199), sad-1 (Q19469), sax-1 (Q2L6W9), sel-5 (G5ECQ3), sgk-1 (Q2PJ68), smg-1 (O01510), spe-6 (Q95PZ9), spk-1 (Q03563), kin-18 (P46549), tlk-1 (P34314), let-363 (Q95Q95), ttn-1 (G4SLH0), unc-22 (Q23551), unc-51 (Q23023), vrk-1 (Q19848), wts-1 (O45797), wnk-1 (X5M5N0), F31E3.2 (Q8MYQ1), C03C10.2 (P42169), K06H7.8 (P34516), ZK507.1 (P34633), gskl-1 (Q09595), C01C4.3 (Q11090), zyg-1 (Q9GT24)
- Caldanaerobacter subterraneus subsp. tengcongensis (strain DSM 15242 / JCM 11007 / NBRC 100824 / MB4) (Thermoanaerobacter tengcongensis): sps1 (Q8R9T6), spoIIAB (Q8RAA8)
- Candida albicans (Yeast): CLA4 (O14427), SNF1 (P52497), CST20 (P0CY23)
- Candida albicans (strain SC5314 / ATCC MYA-2876) (Yeast): ATG1 (Q5A649), TEL1 (Q5ABX0), MEC1 (Q59LR2), IPL1 (Q59S66), BUD32 (Q5AGC7), CBK1 (Q5AP53), CLA4 (Q5APR8), DBF2 (Q59KM8), GIN4 (Q59W62), HRR25 (Q59S64), HSL1 (Q5AG71), PKH2 (Q5A3P6), PRK1 (Q5A961), SCH9 (Q5AHG6), CST20 (P0CY24), SWE1 (Q5AP97), YCK2 (A0A1D8PKB4)
- Candida albicans (strain WO-1) (Yeast): CST20 (C4YRB7)
- Candida glabrata (strain ATCC 2001 / BCRC 20586 / JCM 3761 / NBRC 0622 / NRRL Y-65 / CBS 138) (Yeast) (Nakaseomyces glabratus): ATG1 (Q6FL58), TEL1 (Q6FRZ9), MEC1 (Q6FX42), IPL1 (Q6FV07), BUD32 (Q6FTW0), CBK1 (Q6FP74), HAL5 (Q6FQH2), KKQ8 (Q6FJ85), KSP1 (Q6FUI0), PTK2 (Q6FRE7), SNF1 (Q00372), STE20 (Q6FN53), VPS15 (Q6FRH8)
- Candida tropicalis (Yeast): SNF1 (O94168)
- Canis lupus familiaris (Dog) (Canis familiaris): AURKA (A0A8I3S724), MASTL (E2RJI4), NME1 (Q50KA9), PRKDC (Q8WN22)
- Cavia porcellus (Guinea pig): SLK (O55092)
- Ceratodon purpureus (Fire moss) (Dicranum purpureum): PHY1 (P25848)
- Cercopithecine herpesvirus 9 (strain DHV) (CeHV-9) (Simian varicella virus): US2 (Q04543)
- Chaetomium globosum (strain ATCC 6205 / CBS 148.51 / DSM 1962 / NBRC 6347 / NRRL 1970) (Soil fungus): ATG1 (Q2H6X2), BUD32 (Q2HGY8)
- Chlamydia abortus (strain DSM 27085 / S26/3) (Chlamydophila abortus): pknD (Q5L5J7)
- Chlamydia caviae (strain ATCC VR-813 / DSM 19441 / 03DC25 / GPIC) (Chlamydophila caviae): pkn1 (Q822R1), pknD (Q822K5)
- Chlamydia felis (strain Fe/C-56) (Chlamydophila felis): pknD (Q255D2)
- Chlamydia muridarum (strain MoPn / Nigg): pkn1 (Q9PKP3), pknD (Q9PK92)
- Chlamydia pneumoniae (Chlamydophila pneumoniae): pkn1 (Q7AJA5), pknD (Q9Z986)
- Chlamydia trachomatis serovar A (strain ATCC VR-571B / DSM 19440 / HAR-13): pknD (Q3KM61)
- Chlamydia trachomatis serovar D (strain ATCC VR-885 / DSM 19411 / UW-3/Cx): pkn1 (P0DPS7), pknD (P0DPS8)
- Chlamydia trachomatis serovar L2 (strain ATCC VR-902B / DSM 19102 / 434/Bu): pkn1 (A0A0H3MBJ2), pknD (P0DPS9)
- Chlamydia trachomatis serovar L2b (strain UCH-1/proctitis): pknD (B0BBT2)
- Chlamydomonas reinhardtii (Chlamydomonas smithii): PHOT (Q8LPD9), STT7 (Q84V18)
- Chlorocebus aethiops (Green monkey) (Cercopithecus aethiops): MOS (P10650), STK4 (A4K2Y1)
- Ciconia nigra (Black stork) (Ardea nigra): MOS (Q90XV8)
- Clostridium acetobutylicum (strain ATCC 824 / DSM 792 / JCM 1419 / IAM 19013 / LMG 5710 / NBRC 13948 / NRRL B-527 / VKM B-1787 / 2291 / W): CA_C1728 (Q97IC2), spoIIAB (Q97GQ9)
- Clostridium beijerinckii (strain ATCC 51743 / NCIMB 8052) (Clostridium acetobutylicum): spoIIAB (A6LRL7)
- Clostridium botulinum (strain Alaska E43 / Type E3): spoIIAB (B2V2G9)
- Clostridium botulinum (strain Eklund 17B / Type B): spoIIAB (B2TLY1)
- Clostridium kluyveri (strain ATCC 8527 / DSM 555 / NBRC 12016 / NCIMB 10680 / K1): spoIIAB (A5N217)
- Clostridium kluyveri (strain NBRC 12016): spoIIAB (B9E5R9)
- Clostridium novyi (strain NT): spoIIAB (A0PZS6)
- Clostridium perfringens (strain 13 / Type A): CPE1738 (Q8XJL8), spoIIAB (Q8XIR5)
- Clostridium perfringens (strain ATCC 13124 / DSM 756 / JCM 1290 / NCIMB 6125 / NCTC 8237 / Type A): spoIIAB (Q0TNR1)
- Clostridium perfringens (strain SM101 / Type A): spoIIAB (Q0SRC7)
- Clostridium tetani (strain Massachusetts / E88): spoIIAB (P59623)
- Coccidioides immitis (strain RS) (Valley fever fungus): ATG1 (Q1DN93), BUD32 (Q1EBD3)
- Colletotrichum lindemuthianum (Bean anthracnose fungus) (Glomerella lindemuthiana): ATG1 (P87248)
- Colobus guereza (Mantled guereza) (Eastern black-and-white colobus monkey): STK4 (A4K2P5)
- Corynebacterium efficiens (strain DSM 44549 / YS-314 / AJ 12310 / JCM 11189 / NBRC 100395): CE0033 (Q8FUI5), CE0034 (Q8FUI4)
- Corynebacterium glutamicum (strain ATCC 13032 / DSM 20300 / JCM 1318 / BCRC 11384 / CCUG 27702 / LMG 3730 / NBRC 12168 / NCIMB 10025 / NRRL B-2784 / 534): pknB (Q8NU98), pknA (Q8NU97)
- Coturnix japonica (Japanese quail) (Coturnix coturnix japonica): BRAF (P34908), PIM3 (Q9PU85)
- Cricetulus griseus (Chinese hamster) (Cricetulus barabensis griseus): PGK1 (P50310)
- Cricetulus longicaudatus (Long-tailed dwarf hamster): MAPKAPK2 (P49136)
- Cryptococcus deneoformans (strain B-3501A) (Cryptococcus neoformans var. neoformans serotype D): ATG1 (P0CP71), TEL1 (P0CP61), BUD32 (P0CP73)
- Cryptococcus deneoformans (strain JEC21 / ATCC MYA-565) (Cryptococcus neoformans var. neoformans serotype D): ATG1 (P0CP70), TEL1 (P0CP60), BUD32 (P0CP72)
- Cryptococcus neoformans (strain H99 / ATCC 208821 / CBS 10515 / FGSC 9487) (Cryptococcus neoformans var. grubii serotype A): CCK1 (J9VED5), PDK1 (J9VH94), YPK1 (J9W0G9)
- Danio rerio (Zebrafish) (Brachydanio rerio): alpk2 (F1QU13), aurkb (Q6NW76), mastl (Q6DBX4), csnk1da (Q7T2E3), csnk1db (Q6P3K7), csnk1g1 (Q5PRD4), pskh1 (Q501V0), rps6ka6 (Q6PFQ0), melk (F1QGZ6), nek8 (Q90XC2), pdik1l (Q32PP3), pim2 (Q9YHZ5), sbk1 (Q90ZY4), sgk1 (Q7ZTW4), zgc:66101 (Q6NSM8), smg1 (C5J7W8), speg (Q696W0), stk10 (Q7SY52), stk3 (Q7ZUQ3), tlk1b (Q90ZY6), tlk2 (Q1ECX4), trio (Q1LUA6), vrk1 (Q7ZUS1)
- Daucus carota (Wild carrot): P28582, CRK (P53681), PSKR (Q8LPB4)
- Debaryomyces hansenii (strain ATCC 36239 / CBS 767 / BCRC 21394 / JCM 1990 / NBRC 0083 / IGC 2968) (Yeast) (Torulaspora hansenii): ATG1 (Q6BS08), TEL1 (Q6BV76), IPL1 (Q6BVA0), BUD32 (Q6BHA8), CBK1 (Q6BLJ9), STE20 (Q6BNF3)
- Deinococcus radiodurans (strain ATCC 13939 / DSM 20539 / JCM 16871 / CCUG 27074 / LMG 4051 / NBRC 15346 / NCIMB 9279 / VKM B-1422 / R1): rqkA (Q9RRH3)
- Dendroaspis angusticeps (Eastern green mamba) (Naja angusticeps): MOS (Q8AX01)
- Dictyostelium discoideum (Social amoeba): 7tmk2 (Q54U65), snfA (Q54YF2), arkA (Q54HC6), atg1 (Q86CS2), atr1 (Q54ER4), aurK (Q54WX4), bud32 (Q54W07), cdc7 (Q54DK3), clkA (Q54UA9), casK (Q02720), dhkG (Q54Q69), drkA (Q54H46), drkB (Q54H45), drkC (Q54TA1), drkD (Q54TM7), dst1 (Q86IX1), dst2 (Q55GC2), dst3 (Q54EY4), dst4 (Q54JG7), fhkA (Q54BF0), fhkB (Q1ZXH2), fhkC (P34101), fhkD (Q54MH0), fhkE (Q54VI1), fnkA (Q869L4), fnkB (Q55FV4), fnkE (Q552Z2), fray1 (Q54XL6), fray2 (Q551H4), pip5k3 (B0G126), gbpC (Q8MVR1), gdt2 (Q55CZ1), gdt4 (Q55DU7), gdt8 (Q55CY9), gdt9 (Q5VJL3), gefX (Q55EC7), ifkA (Q558U1), ifkB (Q550L8), ifkC (Q75JN1), iksA (Q54RJ4), ireA (Q55GJ2), irlA (Q559A2), irlB-1 (Q557G1), irlC (Q55DJ8), irlD (Q55DJ9), irlE (Q54IE8), irlF-1 (Q556Q3), cak1-1 (Q556Y4), kinX (Q23915), kinY (Q54H05), pkbA (P54644), kxcA (Q54GY6), kxcB (Q54C71), DDB_G0287001 (Q54L00), DDB_G0286997 (P0CD62), mkcA (Q54MY9), mkcB (Q9NGW9), mkcC (Q54JQ1), mkcD (Q8SSV3), mkcE (Q54TN4), mkcF (Q55CE0), mps1 (Q54UL8), mrkA (Q54DF2), mrkB (Q54MV2), mrkC (Q54TA3), ndrA (Q54Y26), ndrB (Q54IH8), ndrC (Q54P47), ndrD (Q54HD2), nek1 (Q54QD5), nek2 (Q55BN8), nek3 (Q86I06), pakA (Q55D99), pakB (Q869N2), pakC (Q55GV3), pakD (Q55DD4), pakE (Q54B33), pakF (Q869T7), pakG (Q54RV3), pakH-1 (Q556S2), pats1 (Q55E58), pdkA (Q54TW2), pdkB (Q54PK9), phg2 (Q54QQ1), pkgB (P28178), pkgC (P34102), pkgD (P34103), pkaD (P34100), pkgA (Q552E9), PLK (Q86HN7), dnapkcs (Q54UC0), prp4k (Q54WE5), pXi (Q1ZXC8), qkgA-1 (Q8SSS9), rckA (Q54XQ2), rio1 (Q54VD8), rio2 (Q54T05), roco11 (Q6XHA5), roco4 (Q6XHB2), roco5 (Q1ZXD6), roco6 (Q54WS5), roco7 (Q55GE6), roco8 (Q54M77), roco9 (Q6XHA7), samkA (Q55CW3), samkB (Q54P26), samkC (Q55CW2), sepA (Q8T2I8), shkA (Q54RB7), shkB (Q54IP4), shkC (Q54Y55), shkD (Q54U31), shkE (Q54G43), sky1 (Q86A12), smg1 (Q553E9), spkA-1 (Q86AT8), DDB_G0276527 (Q8SSY6), lkb1 (Q54WJ0), krsB (Q55FS2), krsA (O61125), svkA (O61122), tor (Q86C65), tsuA (Q55FT4), vps15 (Q54S77), vwkA (Q6B9X6), DDB_G0277539 (Q54ZN3), DDB_G0279405 (Q54WW7), DDB_G0278521 (Q54XY6), DDB_G0280111 (Q54VV7), DDB_G0278665 (Q54Y90), DDB_G0278509 (Q54XZ5), DDB_G0270146 (Q55CA6), DDB_G0290621 (Q54FR9), DDB_G0283065 (Q54RP7), DDB_G0288795 (Q54IF2), DDB_G0286841 (Q54L81), DDB_G0272282 (Q559T8), DDB_G0291133 (Q54F40), DDB_G0288147 (Q54JC7), DDB_G0282895 (Q54RZ7), DDB_G0291516 (Q54EG9), DDB_G0278845 (Q1ZXI5), DDB_G0290859 (Q54FH3), DDB_G0280717 (Q54UZ1), DDB_G0291664 (Q54EM1), DDB_G0291918 (Q54DY0), DDB_G0277449 (Q8MYF1), DDB_G0292350 (Q54DC8), DDB_G0282417 (Q54SK3), DDB_G0282777 (Q54SC4), DDB_G0283301 (Q54R98), DDB_G0283337 (Q54R95), DDB_G0293958 (Q54B48), DDB_G0284251 (Q54PX0), DDB_G0284491 (Q54PK8), DDB_G0291350 (Q54ET3), DDB_G0291842 (Q54E34), DDB_G0276461 (Q86HW6), DDB_G0286481 (Q54LR6), DDB_G0286627 (Q54LH8), DDB_G0277071 (Q550K8), DDB_G0277165 (Q76P07), DDB_G0267566 (Q1ZXR2), DDB_G0277989 (Q54YZ5), DDB_G0280133 (Q54VU4), DDB_G0268550 (Q55FV5), DDB_G0268642 (Q55F45), DDB_G0286465 (Q54LU8), DDB_G0278901 (Q54XJ4), DDB_G0280557 (Q54V83), DDB_G0293276 (Q54C18), DDB_G0269628 (Q55DK2), DDB_G0279719 (Q54WD7), DDB_G0280643 (Q54V35), DDB_G0282963 (Q54RR9), DDB_G0267686 (Q55GG4), DDB_G0272092 (Q55A55), DDB_G0278535 (Q54XX5), DDB_G0275165 (Q869X3), DDB_G0271538 (Q86AE1), DDB_G0281745 (Q54TH6), DDB_G0280461 (Q54VC0), DDB_G0271402 (Q55BA0), DDB_G0271682 (Q86HG9), DDB_G0283821 (Q54QI2), DDB_G0267514 (Q55GU0), DDB_G0268876 (Q55EI8), DDB_G0276181 (Q552C1), DDB_G0272254 (Q55A09), DDB_G0293292 (Q54C38)
- Drechslerella dactyloides (Nematode-trapping fungus) (Arthrobotrys dactyloides): Swe1 (A0AAD6IZ24)
- Drosophila erecta (Fruit fly): GG21441 (B3NKK1)
- Drosophila melanogaster (Fruit fly): Ack (Q9VZI2), Akt (Q8INB9), Asator (Q8IMC6), tefu (Q5EAK6), mei-41 (Q9VXG8), aurB (Q9VKN7), CG5790 (Q9VJ90), Cdc7 (Q9W3Y1), grp (O61661), CkIIalpha (P08181), Drak (Q0KHT7), CG17528 (Q7PLI7), dco (O76324), PEK (Q9NIV1), CG31145 (A4VCL2), fj (P54360), fu (P23647), gek (Q9W1B0), Haspin (P83103), hpo (Q8T0S6), JIL-1 (Q9V3I5), Pka-C2 (P16911), Pka-C3 (P16912), CkIalpha (P54367), pll (Q05652), Raf (P11346), LIMK1 (Q8IR79), lok (O61267), MAPk-Ak2 (P49071), ball (Q7KRY6), ninaC (P10676), mbt (Q9VXE5), Pak (Q9VI13), Pdk1 (Q9W0V1), Pink1 (Q0KHV6), Myt1 (Q9NI63), meng (Q9VM90), sgg (P18431), nonC (Q70PP2), Srpk79D (M9MS50), Taf1 (P51123), Tao (Q0KHQ5), mTor (Q9VK45), trc (Q9NBK5), wts (Q9VA38), Wnk (M9PGC5)
- Drosophila persimilis (Fruit fly): GL21140 (B4GXC2)
- Drosophila pseudoobscura pseudoobscura (Fruit fly): GA29083 (B5DK35), trc (Q2LZZ7)
- Drosophila sechellia (Fruit fly): GM11705 (B4IMC3)
- Drosophila simulans (Fruit fly): GD17699 (B4NSS9)
- Drosophila yakuba (Fruit fly): GE16371 (B4IT27)
- Eimeria tenella (Coccidian parasite): Q6QNL9
- Encephalitozoon cuniculi (strain GB-M1) (Microsporidian parasite): MEC1 (Q8SSE7), IPL1 (Q8SRL5), BUD32 (Q8SVD9), CDC7-1 (Q8SR85), CDC7-2 (Q8SR83), CHK1 (Q8SSA8), CKA1 (Q8SRU0), ECU03_0910 (Q8SS96), ECU11_1980 (Q8SQR2), KIN1 (Q8SW31), MRK1 (Q8SRI3), RIO1 (Q8SVI7), ECU02_0550 (Q8SSH1)
- Enterococcus faecalis (strain ATCC 700802 / V583): ireK (Q820A8)
- Enterocytozoon bieneusi (strain H348) (Microsporidian parasite): BUD32 (B7XIB8), KIN1 (B7XHR6)
- Epstein-Barr virus (strain AG876) (HHV-4) (Human herpesvirus 4): BGLF4 (P0C6Z8)
- Epstein-Barr virus (strain B95-8) (HHV-4) (Human herpesvirus 4): BGLF4 (P13288)
- Equine herpesvirus 1 (strain Ab4p) (EHV-1) (Equine abortion virus): 49 (P28966), 69 (P28926)
- Equine herpesvirus 1 (strain Kentucky A) (EHV-1) (Equine abortion virus): US2 (P32516)
- Equine herpesvirus 1 (strain V592) (EHV-1) (Equine abortion virus): 49 (P84391), 69 (P84390)
- Equus caballus (Horse): PGK1 (P00559)
- Eremothecium gossypii (strain ATCC 10895 / CBS 109.51 / FGSC 9923 / NRRL Y-1056) (Yeast) (Ashbya gossypii): ATG1 (Q75CH3), TEL1 (Q751J3), MEC1 (Q75DB8), IPL1 (Q755C4), BUD32 (Q74Z75), CBK1 (Q754N7), CLA4 (Q9HFW2), AEL118C (Q757X8), ISR1 (Q758T2), PKH3 (Q753D9), STE20 (Q75DK7)
- Escherichia coli (strain K12): hipA (P23874), srkA (P0C0K3), yeaG (P0ACY3)
- Escherichia coli O157:H7: srkA (Q8X8H9), yeaG (P0ACY5)
- Escherichia coli O6:H1 (strain CFT073 / ATCC 700928 / UPEC): hipA (Q8FHF4), srkA (P0C0K4), yeaG (P0ACY4)
- Escherichia phage P1 (Bacteriophage P1): doc (Q06259)
- Escherichia phage T7 (Bacteriophage T7): 0.7 (P00513)
- Felis catus (Cat) (Felis silvestris catus): PKM (P11979), PIM1 (Q95LJ0)
- Fowlpox virus (strain NVSL) (FPV): FPV212 (Q9J523), FPV226 (Q9J509), OPG054 (Q9J5B1)
- Frog virus 3 (isolate Goorha) (FV-3): FV3-019R (Q6GZV6)
- Fundulus heteroclitus (Killifish) (Mummichog): sgk1 (Q5Q0U5)
- Fusarium oxysporum f. sp. lycopersici (strain 4287 / CBS 123668 / FGSC 9935 / NRRL 34936) (Fusarium vascular wilt of tomato): ck1 (A0A0J9UVX2)
- Fusarium virguliforme: SNF1 (P0DP15)
- Gallid herpesvirus 2 (strain Chicken/Md5/ATCC VR-987) (GaHV-2) (Marek's disease herpesvirus type 1): MDV025 (Q9E6Q4), MDV092 (Q9E6L8)
- Gallid herpesvirus 2 (strain GA) (GaHV-2) (Marek's disease herpesvirus type 1): US1206 (Q05101)
- Gallus gallus (Chicken): BRAF (Q04982), CHEK1 (Q8AYC9), CSNK2A1 (P21868), P21869, MASTL (E1C2I2), CSNK1A1 (P67962), CSNK1E (Q5ZLL1), CSNK1G1 (Q5ZJS0), RPS6KA5 (Q5F3L1), RPS6KA (P18652), LIMK1 (Q8QFP8), LIMK2 (P53666), MOS (P10741), PRKDC (Q8QGX4), RAF1 (P05625), SGK1 (Q6U1I9), SIK2 (Q9IA88), STK10 (F1NBT0), STK11 (Q0GGW5), STK40 (Q7T0B1), STK4 (Q5ZJK4), TAOK3 (Q9I9E0), ULK3 (Q5ZJH6)
- Geobacillus kaustophilus (strain HTA426): spoIIAB (Q5KXJ2)
- Geobacillus sp. (strain WCH70): spoIIAB (C5D403)
- Geobacillus stearothermophilus (Bacillus stearothermophilus): spoIIAB (O32727)
- Geobacillus thermodenitrificans (strain NG80-2): spoIIAB (A4IQI5)
- Giardia intestinalis (strain ATCC 50803 / WB clone C6) (Giardia lamblia): GL50803_005358 (E2RTQ7)
- Gibberella zeae (strain ATCC MYA-4620 / CBS 123657 / FGSC 9075 / NRRL 31084 / PH-1) (Wheat head blight fungus) (Fusarium graminearum): ATG1 (I1RNG8), TEL1 (Q4IB89), BUD32 (Q4HYC1), HRR25 (A0A0E0S0W9), YCK1 (I1S050)
- Glycine max (Soybean) (Glycine hispida): P28583, CLV1A (A0A0R0HPY5), CLV1B (Q9M6A7)
- Gossypium barbadense (Sea Island cotton) (Hibiscus barbadensis): EIR5A (A0A5J5T2N2), EIR5D (A0A5J5NT52)
- Gymnogyps californianus (California condor) (Vultur californianus): MOS (Q90XV6)
- Halalkalibacterium halodurans (strain ATCC BAA-125 / DSM 18197 / FERM 7344 / JCM 9153 / C-125) (Bacillus halodurans): rsbW (Q9KFF1), spoIIAB (Q9KCN2)
- Haloarcula marismortui (strain ATCC 43049 / DSM 3752 / JCM 8966 / VKM B-1809) (Halobacterium marismortui): rrnAC2490 (P36174)
- Halobacterium salinarum (strain ATCC 700922 / JCM 11081 / NRC-1) (Halobacterium halobium): VNG_2045G (Q9HNL6)
- Haloferax volcanii (strain ATCC 29605 / DSM 3757 / JCM 8879 / NBRC 14742 / NCIMB 2012 / VKM B-1768 / DS2) (Halobacterium volcanii): rio1 (D4GYY1)
- Haloquadratum walsbyi (strain DSM 16790 / HBSQ001): HQ_1341A (Q18KI0)
- Helianthus annuus (Common sunflower): P85193
- Helicobacter pylori (strain J99 / ATCC 700824) (Campylobacter pylori J99): ctkA (Q9ZKJ5)
- Heliothis zea nuclear polyhedrosis virus (HzSNPV) (Helicoverpa zea single nucleocapsid nuclear polyhedrosis virus): PK1 (P41719)
- Heyndrickxia coagulans (Weizmannia coagulans): spoIIAB (P70878)
- Homo sapiens (Human): AAK1 (Q2M2I8), PRKAA1 (Q13131), PRKAA2 (P54646), TNK2 (Q07912), AKT1 (P31749), AKT2 (P31751), AKT3 (Q9Y243), ALPK1 (Q96QP1), ALPK2 (Q86TB3), ALPK3 (Q96L96), ANKK1 (Q8NFD2), ARAF (P10398), ATM (Q13315), ATR (Q13535), AURKA (O14965), AURKB (Q96GD4), AURKC (Q9UQB9), BCKDK (O14874), BCR (P11274), BMP2K (Q9NSY1), BRAF (P15056), BRSK1 (Q8TDC3), BRSK2 (Q8IWQ3), BUB1B (O60566), BUB1 (O43683), CIITA (P33076), CDC7 (O00311), CDK5 (Q00535), CHEK1 (O14757), CHEK2 (O96017), CILK1 (Q9UPZ9), CSNK2A1 (P68400), CSNK2A2 (P19784), CSNK2A3 (Q8NEV1), CASK (O14936), CIT (O14578), DAPK1 (P53355), DAPK2 (Q9UIK4), DAPK3 (O43293), DCAF1 (Q9Y4B6), DCLK1 (O15075), DCLK2 (Q8N568), DCLK3 (Q9C098), DMPK (Q09013), EIF2AK1 (Q9BQI3), EIF2AK2 (P19525), EIF2AK3 (Q9NZJ5), EIF2AK4 (Q9P2K8), ERN1 (O75460), ERN2 (Q76MJ5), FAM20C (Q8IXL6), FASTK (Q14296), PIKFYVE (Q9Y2I7), GAK (O14976), GSK3A (P49840), GSK3B (P49841), MASTL (Q96GX5), HASPIN (Q8TF76), HIPK1 (Q86Z02), HIPK2 (Q9H2X6), HIPK3 (Q9H422), HIPK4 (Q8NE63), HUNK (P57058), IKBKB (O14920), IKBKE (Q14164), IRAK1 (P51617), IRAK4 (Q9NWZ3), KALRN (O60229), CSNK1A1L (Q8N752), CSNK1A1 (P48729), CSNK1D (P48730), CSNK1E (P49674), CSNK1G1 (Q9HCP0), CSNK1G2 (P78368), CSNK1G3 (Q9Y6M4), PSKH1 (P11801), PKM (P14618), RPS6KA1 (Q15418), RPS6KA2 (Q15349), RPS6KA3 (P51812), RPS6KA4 (O75676), RPS6KA5 (O75582), RPS6KA6 (Q9UK32), RPS6KB1 (P23443), RPS6KB2 (Q9UBS0), RSKR (Q96LW2), KSR1 (Q8IVT5), KSR2 (Q6VAB6), LATS1 (O95835), LATS2 (Q9NRM7), LIMK1 (P53667), LIMK2 (P53671), AATK (Q6ZMQ8), LMTK2 (Q8IWU2), LMTK3 (Q96Q04), LRRK1 (Q38SD2), LRRK2 (Q5S007), MAP3K19 (Q56UN5), MAP4K1 (Q92918), MAP4K2 (Q12851), MAP4K3 (Q8IVH8), MAP4K4 (O95819), MAP4K5 (Q9Y4K4), MAK (P20794), MAPKAPK2 (P49137), MAPKAPK3 (Q16644), MAPKAPK5 (Q8IW41), MARK1 (Q9P0L2), MARK2 (Q7KZI7), MARK3 (P27448), MARK4 (Q96L34), MAST1 (Q9Y2H9), MAST2 (Q6P0Q8), MAST3 (O60307), MAST4 (O15021), MELK (Q14680), MINK1 (Q8N4C8), MKNK1 (Q9BUB5), MKNK2 (Q9HBH9), MOS (P00540), CDC42BPA (Q5VT25), CDC42BPB (Q9Y5S2), CDC42BPG (Q6DT37), MTOR (P42345), MYLK4 (Q86YV6), MYO3A (Q8NEV4), MYO3B (Q8WXR4), NME7 (Q9Y5B8), NME1 (P15531), NEK10 (Q6ZWH5), NEK11 (Q8NG66), NEK1 (Q96PY6), NEK2 (P51955), NEK3 (P51956), NEK4 (P51957), NEK5 (Q6P3R8), NEK8 (Q86SG6), NIM1K (Q8IY84), NRK (Q7Z2Y5), NUAK1 (O60285), NUAK2 (Q9H093), OBSCN (Q5VST9), OXSR1 (O95747), PAK1 (Q13153), PAK2 (Q13177), PAK3 (O75914), PAK4 (O96013), PAK5 (Q9P286), PAK6 (Q9NQU5), PASK (Q96RG2), PDIK1L (Q8N165), PDPK1 (O15530), PDPK2P (Q6A1A2), PGK1 (P00558), PHKG1 (Q16816), PIK3R4 (Q99570), PIM1 (P11309), PIM2 (Q9P1W9), PIM3 (Q86V86), PINK1 (Q9BXM7), PIK3CA (P42336), PIK3CB (P42338), PIK3CG (P48736), PKMYT1 (Q99640), PRKDC (P78527), PRKX (P51817), PRP4K (Q13523), TP53RK (Q96S44), PSKH2 (Q96QS6), RAF1 (P04049), RIOK1 (Q9BRS2), RIOK2 (Q9BVS4), RIOK3 (O14730), RIPK1 (Q13546), RIPK2 (O43353), RIPK3 (Q9Y572), RIPK4 (P57078), RPS6KL1 (Q9Y6S9), SBK1 (Q52WX2), SBK2 (P0C263), SBK3 (P0C264), SGK1 (O00141), SGK2 (Q9HBY8), SGK3 (Q96BR1), SIK1 (P57059), SIK2 (Q9H0K1), SIK3 (Q9Y2K2), SLK (Q9H2G2), SMG1 (Q96Q15), SNRK (Q9NRH2), SPEG (Q15772), SRPK1 (Q96SB4), SRPK2 (P78362), SRPK3 (Q9UPE1), STK17A (Q9UEE5), STK17B (O94768), STK32A (Q8WU08), STK32B (Q9NY57), STK32C (Q86UX6), STK38L (Q9Y2H1), STK10 (O94804), STK11 (Q15831), STK16 (O75716), STK24 (Q9Y6E0), STK25 (O00506), STK26 (Q9P289), STK31 (Q9BXU1), STK33 (Q9BYT3), STK35 (Q8TDR2), STK36 (Q9NRP7), STK38 (Q15208), STK39 (Q9UEW8), STK3 (Q13188), STK40 (Q8N2I9), STK4 (Q13043), TAF1 (P21675), TAOK1 (Q7L7X3), TAOK2 (Q9UL54), TAOK3 (Q9H2K8), TBK1 (Q9UHD2), TTN (Q8WZ42), TLK1 (Q9UKI8), TLK2 (Q86UE8), TNNI3K (Q59H18), TNIK (Q9UKE5), TRIO (O75962), TRPM6 (Q9BX84), TRPM7 (Q96QT4), TSSK1B (Q9BXA7), TSSK2 (Q96PF2), TSSK3 (Q96PN8), TSSK4 (Q6SA08), TSSK6 (Q9BXA6), TTBK1 (Q5TCY1), TTBK2 (Q6IQ55), UHMK1 (Q8TAS1), ULK1 (O75385), ULK2 (Q8IYT8), ULK3 (Q6PHR2), VRK1 (Q99986), VRK2 (Q86Y07), WNK1 (Q9H4A3), WNK2 (Q9Y3S1), WNK3 (Q9BYP7), WNK4 (Q96J92)
